Pathway: terpenoid biosynthesis
Organism: Lycopodium clavatum (Stag's-horn clubmoss)

Class: Secondary metabolite biosynthesis

Member: Cycloartenol synthase LCA, gene LCA, UniProt A0A125SXN3, EC 5.4.99.8
  (S)-2,3-epoxysqualene = cycloartenol [RHEA:21308] PMID:26663356
  Evidence for the pathway: experimental (PMID:26663356)
Member: Pre-alpha-onocerin synthase LCC, gene LCC, UniProt A0A125SXN1, EC 5.4.99.65
  (3S,22S)-2,3:22,23-diepoxysqualene = pre-alpha-onocerin [RHEA:54664] PMID:26663356
  Evidence for the pathway: experimental (PMID:26663356)
Member: Alpha-onocerin synthase LCD, gene LCD, UniProt A0A125SXN2, EC 5.4.99.66
  pre-alpha-onocerin = alpha-onocerin [RHEA:54668] PMID:26663356
  Evidence for the pathway: experimental (PMID:26663356)
